Organism: Shewanella oneidensis (strain ATCC 700550 / JCM 31522 / CIP 106686 / LMG 19005 / NCIMB 14063 / MR-1)

Sub-pathway: L-serine from 3-phospho-D-glycerate
Step 2 of 3: Phosphoserine aminotransferase, gene serC (SO_2410), UniProt Q8EEH2, EC 2.6.1.52
  O-phospho-L-serine + 2-oxoglutarate = 3-phosphooxypyruvate + L-glutamate [RHEA:14329]
  4-(phosphooxy)-L-threonine + 2-oxoglutarate = (R)-3-hydroxy-2-oxo-4-phosphooxybutanoate + L-glutamate [RHEA:16573]
  Cofactors: pyridoxal 5'-phosphate
  Location: Cytoplasm
  Evidence for the pathway: by sequence model

Pathway: L-serine biosynthesis (amino-acid biosynthesis) in Shewanella oneidensis (strain ATCC 700550 / JCM 31522 / CIP 106686 / LMG 19005 / NCIMB 14063 / MR-1).
